Aqp2 (MGI:MGI:1096865)
Organism: Mus musculus
Type: Gene Ontology causal activity model

Annotated activities:
- Aqp2 acts causally upstream of or within renal water transport (occurs in metanephros) [PMID 3184310]
- Aqp2 acts causally upstream of or within cellular response to water deprivation (occurs in metanephros) [PMID 10191086]
- Aqp2 acts causally upstream of or within water transport [PMID 10191086]
- Aqp2 has water channel activity [PMID 10191086]
Other statements:
- Aqp2 (located in apical plasma membrane (part of collecting duct)) [PMID 10322639]
- Aqp2 (located in apical plasma membrane (part of epithelial cell; part of medullary collecting duct)) [PMID 11423561]
- Aqp2 (located in apical plasma membrane (part of renal tubule epithelium; part of epithelial cell)) [PMID 15550389]
- Aqp2 (located in apical plasma membrane) [PMID 21178974]
- Aqp2 (located in cytoplasmic vesicle) [PMID 18505797]
- Aqp2 (located in endosome membrane) [PMID 10191086]
- Aqp2 (located in lumenal side of membrane) [PMID 17409310]
- Aqp2 (located in membrane (part of collecting duct)) [PMID 15632412]
- Aqp2 (located in membrane) [PMID 10191086]
- Aqp2 (located in membrane) [PMID 22375059]
- Aqp2 (located in plasma membrane) [PMID 10191086]
- Aqp2 (located in recycling endosome membrane) [PMID 10191086]
- Aqp2 (located in recycling endosome) [PMID 10191086]